Regulatory module: Module M25.6: fatty acid biosynthetic process
Species: Bacillus subtilis subsp. subtilis str. 168
Database: Abasy Atlas
Enriched processes: fatty acid biosynthetic process (GO:0006633, q = 7.0e-12); phospholipid biosynthetic process (GO:0008654, q = 6.5e-03)
Method: natural decomposition of the regulatory network into locally independent modules

Genes:
- acpA
- comA: transcriptional regulatory protein ComA
- degQ: degradation enzyme regulation protein DegQ
- fabD: malonyl CoA-acyl carrier protein transacylase
- fabF: 3-oxoacyl-[acyl-carrier-protein] synthase 2
- fabG: oxidoreductase
- fabHA: 3-oxoacyl-[acyl-carrier-protein] synthase 3 protein 1
- fabHB: 3-oxoacyl-[acyl-carrier-protein] synthase 3 protein 2
- fapR
- pel: pectate lyase
- phrA: phosphatase RapA inhibitor
- phrC: phosphatase RapC inhibitor
- phrE: phosphatase RapE inhibitor
- phrF: phosphatase RapF inhibitor
- phrI: secreted regulator of the activity of phosphatase RapI
- plsC: 1-acyl-sn-glycerol-3-phosphate acyltransferase
- plsX: phosphate acyltransferase
- rapA: response regulator aspartate phosphatase A
- rapC: response regulator aspartate phosphatase C
- rapE: response regulator aspartate phosphatase E
- rapF: response regulator aspartate phosphatase F
- rapI: response regulator aspartate phosphatase I
- ycxA: MFS transporter
- yhdN: general stress protein 69
- ywhH: hypothetical protein
